EC 3.2.1.3: glucan 1,4-alpha-glucosidase (BRENDA) (part 1 of 16)
BRENDA pathways: glycogen metabolism; metabolism of disaccharids
KEGG pathways: Biosynthesis of secondary metabolites; Galactose metabolism; Starch and sucrose metabolism
MetaCyc pathways: cyclobis-(1rarr6)-alpha-nigerosyl degradation; glycogen degradation I; glycogen degradation II; starch degradation I; starch degradation IV; sucrose degradation III (sucrose invertase); sucrose degradation V (sucrose alpha-glucosidase); trehalose degradation II (cytosolic); trehalose degradation VI (periplasmic)

Protein in Aspergillus niger: studied in [Svensson 1986, Abe 1985, Manjunath 1983, Fogarty 1983, Marshall 1970, Arica 1998, Goncalves 2001, Christensen 2000, Sauer 2000, Abraham 2004, Roy 2004, Kainuma 1998, Polakovic 2004, Jafari-Aghdam 2005, Lopez 2005, Silva 2004, Sutthirak 2005, Rajoka 2005, Li 2007b, Wang 2006, Jorgensen 2008, Kumar 2009, Sugimoto 2009, Sauer 2013, Bagheri 2014]; studied in [Barrett 2013, Liu 2014]; free and immobilized enzyme [Bahar 1998]; glucoamylase II [Gottschalk 1991]; Q8TG09 [Paldi 2003]; GLAA (P69328) (GlaA; strain DSM 823, gene glaA) [Manger-Jacob 2005]; at least six isozymes, several strains, e.g. strain NRRL 330 [Norouzian 2005]; wild-type strain NIAB 280 and M115 mutant [Rajoka 2004]; GLAA (P69328) (G1 isoform) [Lee 2011]; locally isolated Aspergillus niger, wild-type and deoxy-D-glucose-resistant mutant [Riaz 2012]; GLAA (P69328) [Roth 2018, Suyama 2017, Li 2018]
Reaction and mechanism in Aspergillus niger: (alpha-D-glucopyranosyl-(1-4))n-alpha-D-glucopyranose + H2O = (alpha-D-glucopyranosyl-(1-4))n-1-alpha-D-glucopyranose + beta-D-glucopyranose (cleavage of alpha-1,4-linkages is preferred to cleavage of alpha-1,6-linkages) [Norouzian 2005]; (alpha-D-glucopyranosyl-(1-4))n-alpha-D-glucopyranose + H2O = (alpha-D-glucopyranosyl-(1-4))n-1-alpha-D-glucopyranose + beta-D-glucopyranose (the enzyme catalyses the cleavage of alpha-1,4- and alpha-1,6-glycosidic bonds. Glucoamylases use a classical acid/base Koshland-type inverting mechanism, releasing alpha-glucose from the nonreducing end of an alpha-glucan chain) [Roth 2018]
Natural substrates and products in Aspergillus niger: starch + H2O -> beta-D-glucose + ? [Goncalves 2001, Christensen 2000, Paldi 2003, Sauer 2000, Abraham 2004, Wang 2006]; starch + H2O -> beta-D-glucose + ? (the starch binding domain of glucoamylase plays an active role in hydrolyzing raw starch and supports the enzyme adsorption to the cell wall where local increase of enzyme concentration may result in enhanced glucose flow to the cell) [Norouzian 2005]; starch + H2O -> starch + beta-D-glucose (the enzyme is required for degradation of raw starch) [Norouzian 2005]; starch + H2O -> starch + beta-D-glucose (hydrolysis of terminal 1,4-linked alpha-D-glucose residues successively from non-reducing ends of the starch chain, substrates corn cobs, maize starch, soluble starch, and wheat bran) [Rajoka 2004]; starch + H2O -> starch + beta-D-glucose (soluble starch) [Silva 2004]; regulation mechanisms of enzyme expression, overview [Rajoka 2005]; starch + H2O -> ? [Li 2007b, Suyama 2017]; glucoamylase functions via transient dimer formation during hydrolysis of insoluble substrates and address the question of the cooperative effect of starch binding and hydrolysis [Jorgensen 2008]
Substrates and products in Aspergillus niger: amylopectin + H2O -> D-glucose + ? [Abe 1985, Manjunath 1983, Marshall 1970]; glycogen + H2O -> glucose + ? [Abe 1985]; isomaltose + H2O -> glucose [Abe 1985, Manjunath 1983]; maltoheptaose + H2O -> ? [Abe 1985, Gottschalk 1991]; maltohexaose + H2O -> ? [Abe 1985]; maltopentaose + H2O -> ? [Abe 1985, Manjunath 1983, Gottschalk 1991]; maltose + H2O -> 2 glucose [Abe 1985, Manjunath 1983, Fogarty 1983]; maltotetraose + H2O -> ? [Abe 1985, Manjunath 1983, Sauer 2000]; maltotriose + H2O -> maltose + glucose [Abe 1985, Manjunath 1983]; panose + H2O -> ? [Abe 1985, Manjunath 1983]; 3-alpha-maltosylglucose + H2O -> ? [Manjunath 1983]; 4-alpha-nigerosyl-glucose + H2O -> ? [Manjunath 1983]; 6-alpha-maltosylglucose + H2O -> ? [Manjunath 1983]; amylose + H2O -> glucose + ? [Manjunath 1983]; dextrin + H2O -> ? (beta-limit dextrin) [Manjunath 1983]; isomaltopentaose + H2O -> ? [Manjunath 1983]; isomaltotetraose + H2O -> ? [Manjunath 1983]; isomaltotriose + H2O -> ? [Manjunath 1983]; methyl-alpha-D-glucoside + H2O -> methanol + alpha-D-glucose [Manjunath 1983]; nigerose + H2O -> 2 alpha-D-glucose [Manjunath 1983]; phenyl alpha-glucoside + H2O -> ? [Manjunath 1983]; sucrose + H2O -> D-glucose + D-fructose [Manjunath 1983]; trehalose + H2O -> D-glucose [Manjunath 1983]; turanose + H2O -> D-fructose + D-glucose [Manjunath 1983]; amylose + H2O -> glucose + ? (31% of the activity with starch) [Fogarty 1983]; maltotriose + H2O -> maltose + glucose (68% of the activity with starch) [Fogarty 1983]; panose + H2O -> ? (14% of the activity with starch) [Fogarty 1983]; pullulan + H2O -> ? (1.46% of the activity with starch) [Fogarty 1983]; starch + H2O -> glucose + ? (with concentrated solutions of D-glucose, 10% w/v and 30% w/v, small amounts of isomaltose are produced as the sole reversion product) [Fogarty 1983]; sucrose + H2O -> D-glucose + D-fructose (3.3% of carbohydrate) [Fogarty 1983]; glycogen + H2O -> glucose + ? (shellfish glycogen, sweet-corn phytoglycogen, skate liver glycogen, human muscle glycogen, rabbit muscle glycogen, cat liver glycogen, cat liver glycogen. Incomplete conversion to glucose in absence of alpha-amylase) [Marshall 1970]; starch + H2O -> glucose + ? (waxy-maize starch, waxy-sorghum starch, floridean starch. Incomplete conversion to glucose in absence of alpha-amylase) [Marshall 1970]; dextrin + H2O -> ? [Arica 1998]; starch + H2O -> glucose + ? [Gottschalk 1991]; maltose + H2O -> beta-D-glucose + D-glucose [Goncalves 2001, Christensen 2000, Sauer 2000, Sutthirak 2005, Wang 2006]
Substrates and products in Aspergillus niger: maltotriose + 2 H2O -> 3 beta-D-glucose [Goncalves 2001]; starch + H2O -> starch + beta-D-glucose (soluble potato starch) [Roy 2004, Polakovic 2004]; D-glucooligomer + H2O -> D-glucose [Kainuma 1998]; modelling of potato starch saccharification by Aspergillus niger, influences of assay conditions on activity, overview [Polakovic 2004]; starch + H2O -> starch + beta-D-glucose [Jafari-Aghdam 2005]; starch + H2O -> beta-D-glucose + ? (the enzyme hydrolyzes alpha-1,4 glycosidic linkages in raw, sparsely soluble or soluble starches and related oligosaccharides with the inversion of the anomeric configuration to produce beta-glucose) [Norouzian 2005]; starch + H2O -> starch + beta-D-glucose (the enzyme contains 7 subsites for substrate binding, subsite affinities) [Norouzian 2005]; starch + H2O -> starch + beta-D-glucose (hydrolysis of solid-state starch from raw chestnut homogenate, composition, 30% of the raw chestnut is starch, overview) [Lopez 2005]; immobilization of the enzyme on polyaniline polymer results in improved catalytic performance with decreased temperature optimum, and increased thermal stability and catalytic efficiency, overview [Silva 2004]; maltodextrin + H2O -> maltodextrin + beta-D-glucose (during incubation 5-(hydroxymethyl)-2-furfuraldehyde is released, resulting in a glycated enzyme) [Sutthirak 2005]; starch + H2O -> ? [Jorgensen 2008]; p-nitrophenyl-alpha-D-glucopyranoside + H2O -> p-nitrophenol + D-glucose [Kumar 2009]; starch + H2O -> beta-D-glucose + ? [Riaz 2012]; 4-nitrophenyl alpha-D-glucopyranoside + H2O -> D-glucose + 4-nitrophenol [Bagheri 2014]; starch + H2O -> D-glucose + ? (product: sole product) [Bagheri 2014]
Metals and ions in Aspergillus niger: arsenate (stimulates at 10 mM, 1 mM and 0.1 mM) [Fogarty 1983]; Ba2+ (1 mM, some stimulation) [Fogarty 1983]; Borate (stimulates at 10 mM, 1 mM and 0.1 mM) [Fogarty 1983]; Carbonate (stimulates at 10 mM, 1 mM and 0.1 mM) [Fogarty 1983]; diphosphate (stimulates at 10 mM, 1 mM and 0.1 mM) [Fogarty 1983]; phosphate (stimulates at 10 mM, 1 mM and 0.1 mM) [Fogarty 1983]; Sn2+ (1 mM, some stimulation) [Fogarty 1983]; Zn2+ (1 mM, some stimulation) [Fogarty 1983]; Ba2+ (stimulates activity) [Kumar 2009]; Ca2+ (stimulates activity) [Kumar 2009]; Co2+ (stimulates activity) [Kumar 2009]; Cu2+ (inhibitor and activator) [Kumar 2009]; Fe2+ (stimulates activity) [Kumar 2009]; Mg2+ (stimulates activity) [Kumar 2009]; Mn2+ (inhibitor and activator) [Kumar 2009]; Na+ (stimulates activity) [Kumar 2009]; Sn2+ (stimulates activity) [Kumar 2009]; Zn2+ (inhibitor and activator) [Kumar 2009]
Activators (+) in Aspergillus niger: 2,2'-dipyridyl (stimulates at 1 mM or at 10 mM) [Fogarty 1983]; iodoacetamide (stimulates) [Fogarty 1983]; Schardinger dextrin (slight stimulation of activity with maltose as substrate) [Fogarty 1983]; chloroform (50%, 2fold higher activity compared to water as solvent) [Abraham 2004]; hexane (50%, 2fold higher activity compared to water as solvent) [Abraham 2004]; n-dodecane (50%, 2fold higher activity compared to water as solvent) [Abraham 2004]; wheat bran, rice bran, and cellulose highly induce enzyme expression, maltose, cello-dextrins, cellulose, and cellulose- and hemicellulose-containing substrates also induce the enzyme to a lesser extent, induction mechanism, overview [Rajoka 2005]; sorbitol (presence of sorbitol and trehalose significantly increase the substrate affinity and catalytic efficiency of glucoamylases GAM-1 and GAM-2) [Liu 2014]; trehalose (presence of sorbitol and trehalose significantly increase the substrate affinity and catalytic efficiency of glucoamylases GAM-1 and GAM-2) [Liu 2014]
Inhibitors (-) in Aspergillus niger: Ag+ [Fogarty 1983, Kumar 2009]; Cu2+ [Fogarty 1983, Kumar 2009]; gentiobiose (20 mM, uncompetitive inhibition with starch as substrate) [Fogarty 1983]; maltitol (20 mM, noncompetitive inhibition with starch as substrate) [Fogarty 1983]; methyl alpha-D-glucoside (competitive with maltose and non-competitive with starch) [Fogarty 1983]; Ni2+ [Fogarty 1983, Kumar 2009]; p-hydroxymercuribenzoate [Fogarty 1983]; Schardinger dextrin (mixed inhibition with starch) [Fogarty 1983]; the deglycosylated enzyme is more sensitive to proteolytic degradation by subtilisin than the native enzyme [Jafari-Aghdam 2005]; glucose, cycloheximide, and actinomycin D nearly completely suppresses enzyme expression, repression mechanism, overview [Rajoka 2005]; product inhibition, kinetics [Li 2007b]; binding of a short heterobidentate inhibitor simultaneously directed toward the catalytic and starch binding domains causes dimerization of glucoamylase and not, an intramolecular conformational rearrangement mediated by linker flexibility [Jorgensen 2008]; 1,2,7-trihydroxyindolizidine [Kumar 2009]; 1,7-dihydroxyindolizidine [Kumar 2009]; 1-deoxynojirimycin [Kumar 2009, Sauer 2013]; 2-Amino-2-ethyl-1,3-propanediol [Kumar 2009]; 2-epilentiginosine [Kumar 2009]; 4-chloromercuribenzoate [Kumar 2009]; Al3+ [Kumar 2009]; alpha-cyclodextrin [Kumar 2009]; amino alcohols [Kumar 2009]; beta-cyclodextrin [Kumar 2009]; Ca2+ [Kumar 2009]; castanospermine [Kumar 2009]; Cd2+ [Kumar 2009]; EDTA [Kumar 2009]; Fe3+ [Kumar 2009]; gamma-cyclodextrin [Kumar 2009]; Guanidine-HCl [Kumar 2009]; Hg2+ [Kumar 2009]; iodoacetate [Kumar 2009]; lentiginosine [Kumar 2009]; maltitol [Kumar 2009]; Mn2+ [Kumar 2009]; N-bromosuccinimide [Kumar 2009]; Pb2+ [Kumar 2009]; trestatin [Kumar 2009]; Tris [Kumar 2009]; Urea [Kumar 2009]; Zn2+ [Kumar 2009]; acarbose [Sauer 2013]; Al3+ (5 mM, about 30% residual activity) [Bagheri 2014]; Fe3+ (5 mM, about 40% residual activity) [Bagheri 2014]; Hg2+ (5 mM, about 30% residual activity) [Bagheri 2014]; not inhibitory at 5 mM: Ag2+, Ca2+, Zn2+, Mg2+ and Cd2+ and EDTA [Bagheri 2014]; tannins isolated from extracts of pomegranate, cranberry, grape, and cocoa inhibit the activity of glucoamylase and alpha-amylase in vitro. In general, larger and more complex tannins, such as those in pomegranate and cranberry, more effectively inhibit the enzymes than less polymerized cocoa tannins [Barrett 2013]
KM in Aspergillus niger: 0.09 mM for maltoheptaose [Abe 1985]; 0.1 mM for maltohexaose [Abe 1985]; 0.12 mM for maltopentaose [Abe 1985]; 0.14 mM for maltotetraose [Abe 1985]; 0.15 mM for maltoheptaose [Abe 1985]; 0.3 mM for maltotriose [Abe 1985]; 0.91 mM for maltose [Abe 1985]; 13 mM for panose [Abe 1985]; 42 mM for isomaltose [Abe 1985]; 59 mM for amylopectin [Abe 1985]; 820 mM for glycogen (glycogen from rabbit liver) [Abe 1985]; 1100 mM for glycogen (glycogen from oyster) [Abe 1985]; 0.025% for starch [Fogarty 1983]; 1.42 mM for maltotriose [Fogarty 1983]; 0.17 mM for Dextrin (free enzyme) [Arica 1998]; 0.83 mM for Dextrin (immobilized enzyme) [Arica 1998]; 6.2 mM for maltose (free enzyme) [Arica 1998]; 27.4 mM for maltose (immobilized enzyme) [Arica 1998]; 0.13 mM for maltopentaose (free enzyme) [Gottschalk 1991]; 0.15 mM for maltoheptaose (immobilized enzyme) [Gottschalk 1991]; 0.017 mM for starch (30°C, pH 4.2, glucoamylase immobilized on macroporous silica) [Goncalves 2001]; 0.2 mM for maltotriose (15°C, pH 4.2, glucoamylase immobilized on macroporous silica) [Goncalves 2001]; 0.89 mM for maltotriose (30°C, pH 4.2, glucoamylase immobilized on macroporous silica) [Goncalves 2001]; 1.8 mM for maltose (30°C, pH 4.2, glucoamylase immobilized on macroporous silica) [Goncalves 2001]; 0.032 mM for maltotetraose (8°C, pH 4.5, wild-type G1) [Sauer 2000]; 0.058 mM for maltotetraose (8°C, pH 4.5, wild-type G2) [Sauer 2000]; 0.18 mM for maltose (8°C, pH 4.5, wild-type G1) [Sauer 2000]; 0.28 mM for maltose (8°C, pH 4.5, wild-type G2) [Sauer 2000]; for starch (5.1 mg/ml, 60°C, pH4.5) [Abraham 2004]; modelling of potato starch saccharification by commercial Aspergillus niger enzyme, kinetics [Polakovic 2004]; 1.1 mM for starch (pH 4.8, 37°C, deglycosylated enzyme) [Jafari-Aghdam 2005]; 1.2 mM for starch (pH 4.8, 37°C, native enzyme) [Jafari-Aghdam 2005]; kinetics and thermodynamics of wild-type and mutant enzymes [Rajoka 2004]; 0.43 mM for starch (pH 4.2, 60°C, immobilized enzyme) [Silva 2004]; 4.76 mM for starch (pH 4.2, 60°C, free enzyme) [Silva 2004]; 2.74 mM for maltodextrin (pH 4.5, 60°C, native enzyme) [Sutthirak 2005]; 3.64 mM for maltodextrin (pH 4.5, 60°C, glycated enzyme) [Sutthirak 2005]; 9.19 mM for maltose (pH 4.5, 60°C, glycated enzyme) [Sutthirak 2005]; 12.49 mM for maltose (pH 4.5, 60°C, native enzyme) [Sutthirak 2005]; kinetics and thermodynamics, substrate specificity for fermentation [Rajoka 2005]; kinetics of starch hydrolysis by AMG modeled for two different systems, free enzyme in aqueous solution and entrapped enzyme within vesicles in aqueous suspension, overview, Michaelis-Menten kinetic model with product inhibition for intrinsic kinetics [Li 2007b]
KM in Aspergillus niger: 1.15 mM for starch (pH 4.5, 55°C, multilamellar liposome-entrapped enzyme) [Li 2007b]; 1.55 mM for starch (pH 4.5, 55°C, free soluble enzyme) [Li 2007b]; 1.64 mM for starch (pH 4.5, 55°C, large unilamellar liposome-entrapped enzyme) [Li 2007b]; 0.76 mM for maltose (pH 4.5, 35°C, recombinant mutant T62A) [Wang 2006]; 0.78 mM for maltose (pH 4.5, 35°C, recombinant mutant T290A) [Wang 2006]; 0.82 mM for maltose (pH 4.5, 35°C, recombinant mutant H391Y) [Wang 2006]; 0.83 mM for maltose (pH 4.5, 35°C, recombinant wild-type enzyme) [Wang 2006]; 0.88 mM for maltose (pH 4.5, 35°C, recombinant mutant S30P/T62A/H391Y) [Wang 2006]; 0.89 mM for maltose (pH 4.5, 35°C, recombinant mutant S119P) [Wang 2006]; 1 mM for maltose (pH 4.5, 35°C, recombinant mutant D20C/A27C/S30P/G137A) [Wang 2006]; 1.16 mM for maltose (pH 4.5, 35°C, recombinant mutant S30P/T290A/H391Y) [Wang 2006]; 1.19 mM for maltose (pH 4.5, 35°C, recombinant mutant S30P/H391Y) [Wang 2006]; 1.35 mM for maltose (pH 4.5, 35°C, recombinant mutant S30P/T290A) [Wang 2006]; thermodynamics and kinetics of starch hydrolysis, overview [Riaz 2012]; 0.16 mM for starch (mutant enzyme, pH 5.0, 40°C) [Riaz 2012]; 0.25 mM for starch (wild-type enzyme, pH 5.0, 40°C) [Riaz 2012]; for starch (Km value is 0.33 mg/ml, pH 5.0, 40°C) [Bagheri 2014]
kcat in Aspergillus niger: 0.33 s-1 for maltose (8°C, pH 4.5, wild-type G1) [Sauer 2000]; 0.46 s-1 for maltose (8°C, pH 4.5, wild-type G2) [Sauer 2000]; 3.2 s-1 for maltotetraose (8°C, pH 4.5, wild-type G1 and G2) [Sauer 2000]; 0.03-0.55 s-1 for maltose (pH 4.5, 35°C, recombinant mutant T290A) [Wang 2006]; 0.031-0.51 s-1 for maltose (pH 4.5, 35°C, recombinant wild-type enzyme) [Wang 2006]; 0.04-1.97 s-1 for maltose (pH 4.5, 35°C, recombinant mutant S30P/T62A/H391Y) [Wang 2006]; 0.04-1.97 s-1 for maltose (pH 4.5, 35°C, recombinant mutant T62A) [Wang 2006]; 0.052-2.1 s-1 for maltose (pH 4.5, 35°C, recombinant mutant S30P/H391Y) [Wang 2006]; 0.057-0.65 s-1 for maltose (pH 4.5, 35°C, recombinant mutant D20C/A27C/S30P/G137A) [Wang 2006]; 0.5 s-1 for maltose (pH 4.5, 35°C, recombinant mutant S119P) [Wang 2006]; 7.35 s-1 for maltose (pH 4.5, 35°C, recombinant mutant S30P/T290A) [Wang 2006]; 7.46 s-1 for maltose (pH 4.5, 35°C, recombinant mutant T290A) [Wang 2006]; 7.55 s-1 for maltose (pH 4.5, 35°C, recombinant wild-type enzyme) [Wang 2006]; 8.99 s-1 for maltose (pH 4.5, 35°C, recombinant mutant T62A) [Wang 2006]; 9.3 s-1 for maltose (pH 4.5, 35°C, recombinant mutant S30P/T290A/H391Y) [Wang 2006]; 9.42 s-1 for maltose (pH 4.5, 35°C, recombinant mutant S30P/T62A/H391Y) [Wang 2006]; 10.13 s-1 for maltose (pH 4.5, 35°C, recombinant mutant S30P/H391Y) [Wang 2006]; 10.5 s-1 for maltose (pH 4.5, 35°C, recombinant mutant H391Y) [Wang 2006]; 11.32 s-1 for maltose (pH 4.5, 35°C, recombinant mutant D20C/A27C/S30P/G137A) [Wang 2006]; 13.31 s-1 for maltose (pH 4.5, 35°C, recombinant mutant S119P) [Wang 2006]; 343 s-1 for starch (wild-type enzyme, pH 5.0, 40°C) [Riaz 2012]; 727 s-1 for starch (mutant enzyme, pH 5.0, 40°C) [Riaz 2012]; 158.3 s-1 for starch (pH 5.0, 40°C) [Bagheri 2014]
kcat/KM in Aspergillus niger: 1347 mM-1 s-1 for starch (wild-type enzyme, pH 5.0, 40°C) [Riaz 2012]; 4510 mM-1 s-1 for starch (mutant enzyme, pH 5.0, 40°C) [Riaz 2012]
Specific activity in Aspergillus niger: 5.6 µmol/min/mg (soluble glucamylase) [Abraham 2004]; 11.7 µmol/min/mg (crosslinked glucoamylase crystals) [Abraham 2004]; 61.34 µmol/min/mg (glycated purified enzyme) [Sutthirak 2005]; 65.64 µmol/min/mg (native purified enzyme) [Sutthirak 2005]; 5.76-8.86 µmol/min/mg (liposome-entrapped enzyme) [Li 2007b]; 13.3 µmol/min/mg (recombinant mutant S30P/T62A/H391Y) [Wang 2006]; 13.6 µmol/min/mg (recombinant mutant T62A) [Wang 2006]; 14 µmol/min/mg (recombinant mutant T290A) [Wang 2006]; 14.2 µmol/min/mg (recombinant wild-type enzyme) [Wang 2006]; 16.8 µmol/min/mg (recombinant mutant S119P) [Wang 2006]; 16.9 µmol/min/mg (recombinant mutant D20C/A27C/S30P/G137A) [Wang 2006]; 17.7 µmol/min/mg (recombinant mutant H391Y) [Wang 2006]; 17.9 µmol/min/mg (recombinant mutant S30P/T290A) [Wang 2006]; 18.1 µmol/min/mg (recombinant mutant S30P/T290A/H391Y) [Wang 2006]; 19.5 µmol/min/mg (recombinant mutant S30P/H391Y) [Wang 2006]; 216 µmol/min/mg (purified wild-type enzyme, pH 5.0, 40°C, substrate starch) [Riaz 2012]; 495.2 µmol/min/mg (purified mutant enzyme, pH 5.0, 40°C, substrate starch) [Riaz 2012]; 95 µmol/min/mg (pH 5.0, 40°C) [Bagheri 2014]
Function in Aspergillus niger: physiological function (glucoamylase is an exoglucohydrolase that primarily catalyzes the hydrolysis of alpha-1,4 glycosidic linkages in raw starch and soluble oligosaccharides to generate beta-D-glucose) [Lee 2011]; evolution (the enzyme is a member of the glycoside hydrolase family 15 (GH15)) [Roth 2018]; the relative orientation between the carbohydrate-binding domain (CBM) and the catalytic domain is flexible, as the domains can adopt different orientations independently of ligand binding, suggesting a role as an anchor to increase the contact time and the relative concentration of substrate near the active site. The C-terminal CBM adopts the well known beta-sandwich motif, which is a hallmark of carbohydrate-binding modules [Roth 2018]; metabolism (dynamic metabolic response of Aspergillus niger to glucose perturbation, regulatory mechanism for reduced glucoamylase production. Reduction of the total adenine nucleotides and major precursor amino acids indicate the upregulated RNA synthesis is required to produce stress proteins, and partially explains the drop of glucoamylase production when Aspergillus niger experiences a fluctuated glucose concentration environment, adenine nucleotides dynamic concentration profiles, overview) [Li 2018]; physiological function (reduction of the total adenine nucleotides and major precursor amino acids indicate the upregulated RNA synthesis is required to produce stress proteins, and partially explains the drop of glucoamylase production when Aspergillus niger experiences a fluctuated glucose concentration environment) [Li 2018]
Expression in Aspergillus niger: up-regulated (about several 100fold increase in expression by starch) [Kumar 2009]
Localisation in Aspergillus niger: cell wall (the enzyme is adsorbed to the cell wall) [Norouzian 2005]; extracellular [Norouzian 2005]; liposome [Li 2007b]
Source tissue in Aspergillus niger: commercial preparation (purified enzyme) [Roy 2004, Polakovic 2004]; commercial preparation [Jafari-Aghdam 2005, Lopez 2005, Li 2007b, Sauer 2013]; culture conditions for enzyme production, overview [Norouzian 2005]; optimization of growth conditions, enzyme expression depends on carbon source for growth, glucose nearly completely suppresses enzyme expression, while wheat bran, rice bran, and cellulose induce it, the enzyme prefers monosaccharides to disaccharides for growth, overview [Rajoka 2005]
Post-translational modification in Aspergillus niger: proteolytic modification (the small enzyme form G2 consists of two molecular species identical to the residues 1-512 and 1-513 of the large enzyme form G1. The enzyme form G2 is generated by limited proteolysis of the larger enzyme form G1) [Svensson 1986]; glycoprotein [Abe 1985, Norouzian 2005, Wang 2006, Jorgensen 2008]; proteolytic modification [Abe 1985]; glycoprotein (carbohydrate groups seem to play an important role in stabilizing the structure against inactivation by heat and storage) [Manjunath 1983]; glycoprotein (effects of deglycosylation on enzyme structure, activity and stability, overview, deglycosylation by alpha-mannosidase does not affect the pH optimum or the active site and catalytic reaction mechanism including conformational changes of the enzyme, the secondary enzyme structure remains unaltered, deglycosylation increases the enzyme aggregation and reduces the thermal stability, the deglycosylated enzyme is more sensitive to proteolytic degradation by subtilisin than the native enzyme) [Jafari-Aghdam 2005]; glycoprotein (O-glycosylation, required for enzyme stability and activity, structure overview) [Norouzian 2005]; glycoprotein (the linker region between starch-binding and catalytic domains is heavily glycosylated. The O-glycosylated residues are Ser467(443), Ser468(444), Thr476(452), Ser477(453), Ser483(459), Ser484(460) and Thr486(462)) [Lee 2011]; glycoprotein (O-glycosylation is observed in enzyme AnGA, in particular in the linker domain, which connects to the carbohydrate-binding domain. Only two sites, at Ser483 and Ser484, can be modelled with confidence. The catalytic domain of AnGA has two resolved N-glycosylation sites at Asn195 and Asn419, with two GlcNAc residues visible at Asn195 and one at Asn419) [Roth 2018]
Variants in Aspergillus niger: E180Q (mutant of G1, 48% of wild-type kcat for maltose, 88% of kcat for maltotriose) [Sauer 2000]; W120F (mutant of G1, 3% of wild-type kcat for maltose, 2% of kcat for maltotriose) [Sauer 2000]; W317F (mutant of G1, 90% of wild-type kcat for maltose, 97% of kcat for maltotriose) [Sauer 2000]; W52F (mutant of G2, almost no activity with maltose and maltotriose) [Sauer 2000]; improvement of enzyme for inductrial applications [Norouzian 2005]; immobilization of the enzyme on polyaniline polymer results in improved catalytic performance with decreased temperature optimum, and increased thermal stability and catalytic efficiency with increased Vmax and reduced Km, overview [Silva 2004]; entrapment of amyloglucosidase into dipalmitoylphosphatidylcholine multilamellar vesicles and large unilamellar vesicles, vesicle formation, method optimization, enzyme activity is very stable during the first three batch runs, overview [Li 2007b]; D20C/A27C/S30P/G137A (site-directed mutagenesis, the mutant, designated THS8, is highly thermotolerant with increased stability at 80°C compared to the wild-type enzyme) [Wang 2006]; H391Y (random mutagenesis, the mutant shows increased thermotolerance compared to the wild-type enzyme) [Wang 2006]; random mutagenesis and mutant screening by plate thermostability assay for increased thermotolerance at 65-80°C, overview [Wang 2006]; T290A (random mutagenesis, the mutant shows increased thermotolerance compared to the wild-type enzyme) [Wang 2006]; T62A (random mutagenesis, the mutant shows increased thermotolerance compared to the wild-type enzyme) [Wang 2006]; engineered low-glycosylated variant of glucoamylase 1 with a short linker, low-glycosylated GA1 (dgGA). Low-glycosylated linker variant of GA1; GA1:L0 and dgGA:L0 [Jorgensen 2008]; disulfide-deficient mutant of the starch-binding domain of glucoamylase [Sugimoto 2009]; E180Q (active site mutant. For inhibitor acarbose, a rapid binding event is apparently intersected by a slower secondary binding event. Mutant shows a dramatically higher Kd value for acarbose) [Sauer 2013]; R54L (active site mutant. For inhibitor acarbose, a rapid binding event is apparently intersected by a slower secondary binding event. Mutant shows a dramatically higher Kd value for acarbose) [Sauer 2013]; Y175F (mutation in subsite +3. Mutant displays only minor differences to wild-type in affinities to inhibitors acarbose and an acarbose conjugate) [Sauer 2013]
Subunits in Aspergillus niger: structure-function relationship analysis [Jafari-Aghdam 2005]; the enzyme consists of a catalytic domain and a starch binding domain connected by an O-glycosylated peptide linker located at the N-terminus, the enzyme contains 7 subsites for substrate binding [Norouzian 2005]; fungal glucoamylases contain up to 7 subsites for substrate binding with highly varying affinity, the enzymes have two domains, namely a catalytic domain and a starch binding domain, the two domains are connected by an O-glycosylated polypeptide linker located at the N-terminus [Norouzian 2005]; x * 90000, wild-type and mutant enzymes [Rajoka 2004]; x * 77600, SDS-PAGE [Sutthirak 2005]; dimer (complex formation with a heterobidentate ligand induces dimerization) [Jorgensen 2008]; monomer (a starch binding and a catalytic domain interspersed by a highly glycosylated polypeptide linker) [Jorgensen 2008]; x * 60000, SDS-PAGE [Lee 2011]; the G1 isoform consists of a catalytic domain and a starch-binding domain connected by a heavily glycosylated linker region [Lee 2011]; monomer (1 * 93000, wild-type and mutant enzyme, SDS-PAGE, 1 * 72876, wild-type enzyme, mass spectrometry, 1 * 72063, mutant enzyme, mass spectrometry) [Riaz 2012]; x * 62000, SDS-PAGE, x * 57151, mass spectrometry [Bagheri 2014]; glucoamylases consist of a catalytic domain and a carbohydrate-binding domain (CBM), with the latter being important for the interaction with the polymeric substrate. The relative orientation between the carbohydrate-binding domain (CBM) and the catalytic domain is flexible, as the domains can adopt different orientations independently of ligand binding, suggesting a role as an anchor to increase the contact time and the relative concentration of substrate near the active site. The C-terminal CBM adopts the well known beta-sandwich motif, which is a hallmark of carbohydrate-binding modules [Roth 2018]; the starch-binding domain (SBD) of glucoamylase from Aspergillus niger is a small globular protein containing a disulfide bond. The structure of the SBD has been determined by NMR. Cys509 and Cys604 are at the N- and C-termini, respectively, and they are linked by a disulfide bond, analysis of the conformation surrounding the disulfide bond, overview [Suyama 2017]

References:
[Svensson 1986] Svensson, B.; Larsen, K.; Gunnarsson, A. Characterization of a glucoamylase G2 from Aspergillus niger (1986), Eur. J. Biochem., 154, 497-502.
[Abe 1985] Abe, J.I.; Nagano, H.; Hizukuri, S. Kinetic and structural properties of the three forms of glucoamylase of Rhizopus delemar (1985), J. Appl. Biochem., 7, 235-247.
[Manjunath 1983] Manjunath, P.; Shenoy, B.C.; Raghavendra Roa, M.R. Fungal glucoamylases (1983), J. Appl. Biochem., 5, 235-260.
[Fogarty 1983] Fogarty, W.M.; Benson, C.P. Purification and properties of a thermophilic amyloglucosidase from Aspergillus niger (1983), Eur. J. Appl. Microbiol. Biotechnol., 18, 271-278.
[Marshall 1970] Marshall, J.J.; Whelan, W.J. Incomplete conversion of glycogen and starch by crystalline amyloglucosidase and its importance in the determination of amylaceous polymers (1970), FEBS Lett., 9, 85-88.
[Bahar 1998] Bahar, T.; Celebi, S.S. Characterization of glucoamylase immobilized on magnetic poly(styrene) particles (1998), Enzyme Microb. Technol., 23, 301-304.
[Arica 1998] Arica, M.Y.; Alaeddinoglu, N.G.; Hasirci, V. Immobilization of glucoamylase onto activated pHEMA/EGDMA microspheres: properties and application to a packed-bed reactor (1998), Enzyme Microb. Technol., 22, 152-157.
[Gottschalk 1991] Gottschalk, N.; Jaenicke, R. Authenticity and reconstitution of immobilized enzymes: characterization and denaturation/renaturation of glucoamylase II (1991), Biotechnol. Appl. Biochem., 14, 324-335.
[Goncalves 2001] Goncalves, L.R.; Suzuki, G.S.; Giordano, R.C.; Giordano, R.L. Kinetic and mass transfer parameters of maltotriose hydrolysis catalyzed by glucoamylase immobilized on macroporous silica and wrapped in pectin gel (2001), Appl. Biochem. Biotechnol., 91-93, 691-702.
[Christensen 2000] Christensen, U. pH-dependence of the fast step of maltose hydrolysis catalysed by glucoamylase G1 from Aspergillus niger (2000), Biochem. J., 349, 623-628.
[Paldi 2003] Paldi, T.; Levy, I.; Shoseyov, O. Glucoamylase starch-binding domain of Aspergillus niger B1: molecular cloning and functional characterization (2003), Biochem. J., 372, 905-910.
[Sauer 2000] Sauer, J.; Sigurskjold, B.W.; Christensen, U.; Frandsen, T.P.; Mirgorodskaya, E.; Harrison, M.; Roepstorff, P.; Svensson, B. Glucoamylase: structure/function relationships, and protein engineering (2000), Biochim. Biophys. Acta, 1543, 275-293.
[Abraham 2004] Abraham, T.E.; Joseph, J.R.; Bindhu, L.B.V.; Jayakumar, K.K. Crosslinked enzyme crystals of glucoamylase as a potent catalyst for biotransformations (2004), Carbohydr. Res., 339, 1099-1104.
[Roy 2004] Roy, I.; Gupta, M.N. Hydrolysis of starch by a mixture of glucoamylase and pullulanase entrapped individually in calcium alginate beads (2004), Enzyme Microb. Technol., 34, 26-32.
[Kainuma 1998] Kainuma, K. Applied glycoscience-past, present and future (1998), Foods Food Ingredients J. Jpn., 178, 4-10.
[Manger-Jacob 2005] Manger-Jacob, F.; Mueller, T.; Janssen, M.; Hoefer, M.; Hoelker, U. Isolation and sequencing of a new glucoamylase gene from an Aspergillus niger aggregate strain (DSM 823) molecularly classified as Aspergillus tubingensis (2005), Antonie van Leeuwenhoek, 88, 267-275.
[Polakovic 2004] Polakovic, M.; Bryjak, J. Modelling of potato starch saccharification by an Aspergillus niger glucoamylase (2004), Biochem. Eng. J., 18, 57-63.
[Jafari-Aghdam 2005] Jafari-Aghdam, J.; Khajeh, K.; Ranjbar, B.; Nemat-Gorgani, M. Deglycosylation of glucoamylase from Aspergillus niger: effects on structure, activity and stability (2005), Biochim. Biophys. Acta, 1750, 61-68.
[Norouzian 2005] Norouzian, D.; Akbarzadeh, A.; Scharer, J.M.; Moo Young, M. Fungal glucoamylases (2005), Biotechnol. Adv., 24, 80-85.
[Lopez 2005] Lopez, C.; Torrado, A.; Guerra, N.P.; Pastrana, L. Optimization of solid-state enzymatic hydrolysis of chestnut using mixtures of alpha-amylase and glucoamylase (2005), J. Agric. Food Chem., 53, 989-995.
[Rajoka 2004] Rajoka, M.I.; Yasmin, A.; Latif, F. Kinetics of enhanced ethanol productivity using raw starch hydrolyzing glucoamylase from Aspergillus niger mutant produced in solid state fermentation (2004), Lett. Appl. Microbiol., 39, 13-18.
[Silva 2004] Silva, R.N.; Asquieri, E.R.; Fernandes, K.F. Immobilization of Aspergillus niger glucoamylase onto a polyaniline polymer (2004), Process Biochem., 40, 1155-1159.
[Sutthirak 2005] Sutthirak, P.; Dharmsthiti, S.; Lertsiri, S. Effect of glycation on stability and kinetic parameters of thermostable glucoamylase from Aspergillus niger (2005), Process Biochem., 40, 2821-2826.
[Rajoka 2005] Rajoka, M.I.; Yasmeen, A. Induction, and production studies of a novel glucoamylase of Aspergillus niger (2005), World J. Microbiol. Biotechnol., 21, 179-187.
[Li 2007b] Li, M.; Hanford, M.J.; Kim, J.W.; Peeples, T.L. Amyloglucosidase enzymatic reactivity inside lipid vesicles (2007), J. Biol. Eng., 1:4, no pp. given.
[Wang 2006] Wang, Y.; Fuchs, E.; da Silva, R.; McDaniel, A.; Seibel, J.; Ford, C. Improvement of Aspergillus niger glucoamylase thermostability by directed evolution (2006), Starch Staerke, 58, 501-508.
[Jorgensen 2008] Jorgensen, A.D.; Nohr, J.; Kastrup, J.S.; Gajhede, M.; Sigurskjold, B.W.; Sauer, J.; Svergun, D.I.; Svensson, B.; Vestergaard, B. Small angle X-ray studies reveal that Aspergillus niger glucoamylase has a defined extended conformation and can form dimers in solution (2008), J. Biol. Chem., 283, 14772-14780.
[Kumar 2009] Kumar, P.; Satyanarayana, T. Microbial glucoamylases: characteristics and applications (2009), Crit. Rev. Biotechnol., 29, 225-255.
[Sugimoto 2009] Sugimoto, H.; Nakaura, M.; Nishimura, S.; Karita, S.; Miyake, H.; Tanaka, A. Kinetically trapped metastable intermediate of a disulfide-deficient mutant of the starch-binding domain of glucoamylase (2009), Protein Sci., 18, 1715-1723.
[Lee 2011] Lee, J.; Paetzel, M. Structure of the catalytic domain of glucoamylase from Aspergillus niger (2011), Acta Crystallogr. Sect. F, 67, 188-192.
[Riaz 2012] Riaz, M.; Rashid, M.; Sawyer, L.; Akhtar, S.; Javed, M.; Nadeem, H.; Wear, M. Physiochemical properties and kinetics of glucoamylase produced from deoxy-D-glucose resistant mutant of Aspergillus niger for soluble starch hydrolysis (2012), Food Chem., 130, 24-30.
[Sauer 2013] Sauer, J.; Abou Hachem, M.; Svensson, B.; Jensen, K.J.; Thygesen, M.B. Kinetic analysis of inhibition of glucoamylase and active site mutants via chemoselective oxime immobilization of acarbose on SPR chip surfaces (2013), Carbohydr. Res., 375, 21-28.
[Bagheri 2014] Bagheri, A.; Khodarahmi, R.; Mostafaie, A. Purification and biochemical characterisation of glucoamylase from a newly isolated Aspergillus niger: relation to starch processing (2014), Food Chem., 161, 270-278.
[Barrett 2013] Barrett, A.; Ndou, T.; Hughey, C.A.; Straut, C.; Howell, A.; Dai, Z.; Kaletunc, G. Inhibition of alpha-amylase and glucoamylase by tannins extracted from cocoa, pomegranates, cranberries, and grapes (2013), J. Agric. Food Chem., 61, 1477-1486.
[Liu 2014] Liu, Y.; Meng, Z.; Shi, R.; Zhan, L.; Hu, W.; Xiang, H.; Xie, Q. Effects of temperature and additives on the thermal stability of glucoamylase from Aspergillus niger (2014), J. Microbiol. Biotechnol., 24, 33-43.
[Roth 2018] Roth, C.; Moroz, O.V.; Ariza, A.; Skov, L.K.; Ayabe, K.; Davies, G.J.; Wilson, K.S. Structural insight into industrially relevant glucoamylases flexible positions of starch-binding domains (2018), Acta Crystallogr. Sect. D, 74, 463-470 .
[Suyama 2017] Suyama, Y.; Muraki, N.; Kusunoki, M.; Miyake, H. Crystal structure of the starch-binding domain of glucoamylase from Aspergillus niger (2017), Acta Crystallogr. Sect. F, 73, 550-554 .
[Li 2018] Li, C.; Shu, W.; Wang, S.; Liu, P.; Zhuang, Y.; Zhang, S.; Xia, J. Dynamic metabolic response of Aspergillus niger to glucose perturbation evidence of regulatory mechanism for reduced glucoamylase production (2018), J. Biotechnol., 287, 28-40 .